Organism: Homo sapiens
Category: Metabolite Pathway / Drug Action

## Summary
Fenoprofen (also named Nalfon) is a nonsteroidal anti-inflammatory drug. Fenoprofen can block prostaglandin synthesis by the action of inhibition of prostaglandin G/H synthase 1 and 2. Prostaglandin G/H synthase 1 and 2 catalyze the arachidonic acid to prostaglandin G2, and also catalyze prostaglandin G2 to prostaglandin H2 in the metabolism pathway. Decreased prostaglandin synthesis in many animal model's cell is caused by presence of Fenoprofen.

## Reactions
1. PC(14:0/20:4(5Z,8Z,11Z,14Z)) + Water <=> LysoPC(14:0/0:0) + Arachidonic acid; enzyme: Cytosolic phospholipase A2 beta (PLA2G4B); EC 3.1.1.4; in Cytoplasm
2. Arachidonic acid + Oxygen + NADPH => Water + NADP + 20-Hydroxyeicosatetraenoic acid; enzyme: Leukotriene-B(4) omega-hydroxylase 2 (CYP4F3); in Endoplasmic Reticulum
3. Oxygen + Arachidonic acid => 12(S)-HPETE; enzyme: Arachidonate 12-lipoxygenase, 12S-type (ALOX12); in Cytoplasm
4. 12(S)-HPETE => 12(S)-HETE; spontaneous; in Endoplasmic Reticulum
5. 12(S)-HPETE => 12-KETE; spontaneous; in Endoplasmic Reticulum
6. Oxygen + Arachidonic acid => 15(S)-HPETE; enzyme: Arachidonate 15-lipoxygenase (ALOX15); in Cytoplasm
7. 15(S)-HPETE => 5,6-Epoxytetraene; spontaneous; in Endoplasmic Reticulum
8. 5,6-Epoxytetraene => Leukotriene A4; spontaneous; in Endoplasmic Reticulum
9. Water + Leukotriene A4 => Leukotriene B4; enzyme: Leukotriene A-4 hydrolase (LTA4H); EC 3.3.2.6; in Cytoplasm
10. Oxygen + NADPH + Leukotriene B4 => Water + 20-Hydroxy-leukotriene B4 + NADP; enzyme: Leukotriene-B(4) omega-hydroxylase 1 (CYP4F2); in Endoplasmic Reticulum Membrane
11. 20-Hydroxy-leukotriene B4 => 20-Carboxy-leukotriene B4; spontaneous; in Endoplasmic Reticulum
12. Leukotriene B4 => 12-Keto-leukotriene B4; spontaneous; in Endoplasmic Reticulum Membrane
13. Leukotriene A4 + Glutathione => Leukotriene C4; enzyme: Leukotriene C4 synthase (LTC4S); EC 4.4.1.20; in Endoplasmic Reticulum Membrane
14. Water + Leukotriene C4 => Leukotriene D4 + L-Glutamic acid; enzyme: Gamma-glutamyltranspeptidase 1 (GGT1); in Cytoplasm
15. 15(S)-HPETE + 2 Glutathione => Water + Oxidized glutathione + 15(S)-HETE; enzyme: Glutathione peroxidase 1 (GPX1); EC 1.11.1.9; in Cytoplasm
16. 15(S)-HPETE + Oxygen => Water + 15H-11,12-EETA; enzyme: Cytochrome P450 2C8 (CYP2C8); EC 1.14.14.1; in Endoplasmic Reticulum Membrane
17. Oxygen + 15H-11,12-EETA => Water + 11,12,15-THETA; enzyme: Cytochrome P450 2C8 (CYP2C8); EC 1.14.14.1; in Endoplasmic Reticulum Membrane
18. 15(S)-HPETE + Oxygen => Water + 11H-14,15-EETA; enzyme: Cytochrome P450 2C8 (CYP2C8); EC 1.14.14.1; in Endoplasmic Reticulum Membrane
19. Oxygen + 11H-14,15-EETA => Water + 11,14,15-THETA; enzyme: Cytochrome P450 2C8 (CYP2C8); EC 1.14.14.1; in Endoplasmic Reticulum Membrane
20. Oxygen + Arachidonic acid => 8(S)-HPETE; enzyme: Arachidonate 15-lipoxygenase B (ALOX15B); in Cytoplasm
21. 8(S)-HPETE => 8-HETE; spontaneous; in Endoplasmic Reticulum
22. Arachidonic acid + Oxygen => Water + 20-Hydroxyeicosatetraenoic acid; enzyme: Cytochrome P450 4F8 (CYP4F8) in Endoplasmic Reticulum, Cytochrome P450 2U1 (CYP2U1), Cytochrome P450 4A11 (CYP4A11); EC 1.14.15.3; in Endoplasmic Reticulum Membrane
23. Arachidonic acid => 8-Isoprostane; spontaneous; in Endoplasmic Reticulum
24. 8-Isoprostane => 2,3-Dinor-8iso prostaglandin F1α; spontaneous; in Endoplasmic Reticulum
25. 8-Isoprostane => 2,3-Dinor-8iso prostaglandin F2α; spontaneous; in Endoplasmic Reticulum
26. Oxygen + Arachidonic acid => Water + 5,6-Epoxy-8,11,14-eicosatrienoic acid; enzyme: Cytochrome P450 2B6 (CYP2B6); EC 1.14.13.-; in Endoplasmic Reticulum Membrane
27. Water + 5,6-Epoxy-8,11,14-eicosatrienoic acid => 5,6-DHET; enzyme: Epoxide hydratase 2 (EPHX2); in Cytoplasm
28. Oxygen + Arachidonic acid => Water + 8,9-Epoxyeicosatrienoic acid; enzyme: Cytochrome P450 2B6 (CYP2B6); EC 1.14.13.-; in Endoplasmic Reticulum Membrane
29. Water + 8,9-Epoxyeicosatrienoic acid => 8,9-DiHETrE; enzyme: Epoxide hydratase 2 (EPHX2); in Cytoplasm
30. Oxygen + Arachidonic acid => Water + 5-HPETE; enzyme: Arachidonate 5-lipoxygenase (ALOX5); EC 1.13.11.34; in Cytoplasm
31. 5-HPETE + 2 Glutathione => 5-HETE + Water + Oxidized glutathione; enzyme: Glutathione peroxidase 1 (GPX1); EC 1.11.1.9; in Cytoplasm
32. 5-HETE => 5-KETE; spontaneous; in Endoplasmic Reticulum
33. Oxygen + 5-HPETE => Water + Leukotriene A4; enzyme: Arachidonate 5-lipoxygenase (ALOX5); EC 1.13.11.34; in Cytoplasm
34. Oxygen + Arachidonic acid => 19(S)-HETE + Water; enzyme: Cytochrome P450 2U1 (CYP2U1), Cytochrome P450 2J2 (CYP2J2), Cytochrome P450 2E1 (CYP2E1); in Endoplasmic Reticulum Membrane
35. Oxygen + Arachidonic acid => 12(R)-HPETE; enzyme: Arachidonate 12-lipoxygenase, 12R-type (ALOX12B); EC 1.13.11.-; in Endoplasmic Reticulum Membrane
36. 12(R)-HPETE => 12(R)-HETE; spontaneous; in Endoplasmic Reticulum
37. Oxygen + Arachidonic acid => Water + 11,12-Epoxyeicosatrienoic acid; enzyme: Cytochrome P450 2B6 (CYP2B6); EC 1.14.13.-; in Endoplasmic Reticulum Membrane
38. 11,12-Epoxyeicosatrienoic acid + Water => 11,12-DiHETrE; enzyme: Epoxide hydratase 2 (EPHX2); in Cytoplasm
39. Oxygen + Arachidonic acid => Water + 16(R)-HETE; enzyme: Cytochrome P450 2C8 (CYP2C8); EC 1.14.14.1; in Endoplasmic Reticulum Membrane
40. Oxygen + Arachidonic acid => Water + 14,15-Epoxy-5,8,11-eicosatrienoic acid; enzyme: Cytochrome P450 2B6 (CYP2B6); EC 1.14.13.-; in Endoplasmic Reticulum Membrane
41. 14,15-Epoxy-5,8,11-eicosatrienoic acid + Water => 14,15-DiHETrE; enzyme: Epoxide hydratase 2 (EPHX2); in Cytoplasm
42. 2 Oxygen + Arachidonic acid => Prostaglandin G2; enzyme: Prostaglandin G/H synthase 2 (PTGS2), Prostaglandin G/H synthase 1 (PTGS1); EC 1.14.99.1; in Endoplasmic Reticulum Membrane
43. Prostaglandin G2 => Water + Prostaglandin H2; enzyme: Prostaglandin G/H synthase 2 (PTGS2), Prostaglandin G/H synthase 1 (PTGS1); EC 1.14.99.1; in Endoplasmic Reticulum Membrane
44. Prostaglandin H2 => Thromboxane A2; enzyme: Thromboxane-A synthase (TBXAS1); EC 5.3.99.5; in Endoplasmic Reticulum Membrane
45. Thromboxane A2 => Thromboxane B2; spontaneous; in Endoplasmic Reticulum
46. Thromboxane B2 => 11-Dehydro-thromboxane B2; spontaneous; in Endoplasmic Reticulum
47. Prostaglandin H2 => Prostaglandin I2; enzyme: Prostacyclin synthase (PTGIS); EC 5.3.99.4; in Endoplasmic Reticulum Membrane
48. Prostaglandin I2 => 6-Keto-prostaglandin F1a; spontaneous; in Endoplasmic Reticulum
49. 6-Keto-prostaglandin F1a => 6-Ketoprostaglandin E1; spontaneous; in Endoplasmic Reticulum
50. Prostaglandin H2 => Prostaglandin E2; enzyme: Prostaglandin E synthase (PTGES); EC 5.3.99.3; in Endoplasmic Reticulum Membrane
51. Prostaglandin E2 + NADPH => Prostaglandin F2a + NADP; enzyme: Carbonyl reductase [NADPH] 1 (CBR1); in Cytoplasm
52. Prostaglandin E2 => Prostaglandin A2; spontaneous; in Endoplasmic Reticulum
53. Prostaglandin A2 => Prostaglandin-c2; spontaneous; in Endoplasmic Reticulum
54. Prostaglandin-c2 => Prostaglandin B2; spontaneous; in Endoplasmic Reticulum
55. Prostaglandin H2 => Prostaglandin D2; enzyme: Prostaglandin-H2 D-isomerase (PTGDS); EC 5.3.99.2; in Cytoplasm
56. Prostaglandin D2 => Prostaglandin J2; spontaneous; in Endoplasmic Reticulum
57. Prostaglandin J2 => δ-12-Prostaglandin J2; spontaneous; in Endoplasmic Reticulum
58. δ-12-Prostaglandin J2 => 15-Deoxy-d-12,14-PGJ2; spontaneous; in Endoplasmic Reticulum
59. Prostaglandin D2 + NADPH => 11-Epi-PGF2a + NADP; enzyme: Aldo-keto reductase family 1 member C3 (AKR1C3); in Cytoplasm
60. Prostaglandin H2 => Prostaglandin F2a; enzyme: Prostamide/prostaglandin F synthase (PRXL2B); EC 1.11.1.20; in Cytoplasm

## Regulation
Inhibition (-): Fenoprofen inhibition of Prostaglandin G/H synthase 1; Prostaglandin G/H synthase 1 (PTGS1) [Endoplasmic Reticulum]; Fenoprofen [Cytosol]
Inhibition (-): Prostaglandin G/H synthase 2 (PTGS2) [Endoplasmic Reticulum]; Fenoprofen inhibition of Prostaglandin G/H synthase 2; Fenoprofen [Cytosol]

## Linked pathways
Fenoprofen inhibition of Prostaglandin G/H synthase 2; Fenoprofen inhibition of Prostaglandin G/H synthase 1

## Proteins
Cytochrome P450 4A11 (CYP4A11, Q02928); Aldo-keto reductase family 1 member C3 (AKR1C3, P42330); Leukotriene C4 synthase (LTC4S, Q16873); Glutathione peroxidase 1 (GPX1, P07203); Cytochrome P450 2U1 (CYP2U1, Q7Z449); Cytochrome P450 2E1 (CYP2E1, P05181); Cytochrome P450 2B6 (CYP2B6, P20813); Cytochrome P450 4F8 (CYP4F8, P98187); Cytochrome P450 2J2 (CYP2J2, P51589); Cytochrome P450 2C8 (CYP2C8, P10632); Prostaglandin-H2 D-isomerase (PTGDS, P41222); Thromboxane-A synthase (TBXAS1, P24557); Prostaglandin E synthase (PTGES, O14684); Carbonyl reductase [NADPH] 1 (CBR1, P16152); Cytosolic phospholipase A2 beta (PLA2G4B, P0C869); Prostacyclin synthase (PTGIS, Q16647); Bifunctional epoxide hydrolase 2 (EPHX2, P34913); Gamma-glutamyltranspeptidase 1 (GGT1, P19440); Leukotriene-B(4) omega-hydroxylase 2 (CYP4F3, Q08477); Leukotriene-B(4) omega-hydroxylase 1 (CYP4F2, P78329); Leukotriene A-4 hydrolase (LTA4H, P09960); Prostamide/prostaglandin F synthase (PRXL2B, Q8TBF2); Arachidonate 15-lipoxygenase (ALOX15, P16050); Arachidonate 12-lipoxygenase, 12S-type (ALOX12, P18054); Arachidonate 15-lipoxygenase B (ALOX15B, O15296); Prostaglandin G/H synthase 1 (PTGS1, P23219); Prostaglandin G/H synthase 2 (PTGS2, P35354); Arachidonate 5-lipoxygenase (ALOX5, P09917); Arachidonate 12-lipoxygenase, 12R-type (ALOX12B, O75342)

## Metabolites
11,12,15-THETA; 11,12-DiHETrE; 11,12-Epoxyeicosatrienoic acid; 11,14,15-THETA; 11-Dehydro-thromboxane B2; 11-Epi-PGF2a; 11H-14,15-EETA; 12(R)-HETE; 12(R)-HPETE; 12(S)-HETE; 12(S)-HPETE; 12-KETE; 12-Keto-leukotriene B4; 14,15-DiHETrE; 14,15-Epoxy-5,8,11-eicosatrienoic acid; 15(S)-HETE; 15(S)-HPETE; 15-Deoxy-d-12,14-PGJ2; 15H-11,12-EETA; 16(R)-HETE; 19(S)-HETE; 2,3-Dinor-8iso prostaglandin F1α; 2,3-Dinor-8iso prostaglandin F2α; 20-Carboxy-leukotriene B4; 20-Hydroxy-leukotriene B4; 20-Hydroxyeicosatetraenoic acid; 5,6-DHET; 5,6-Epoxy-8,11,14-eicosatrienoic acid; 5,6-Epoxytetraene; 5-HETE; 5-HPETE; 5-KETE; 6-Keto-prostaglandin F1a; 6-Ketoprostaglandin E1; 8(S)-HPETE; 8,9-DiHETrE; 8,9-Epoxyeicosatrienoic acid; 8-HETE; 8-Isoprostane; Arachidonic acid; Fenoprofen; Glutathione; L-Glutamic acid; Leukotriene A4; Leukotriene B4; Leukotriene C4; Leukotriene D4; LysoPC(14:0/0:0); NADP; NADPH; Oxidized glutathione; Oxygen; PC(14:0/20:4(5Z,8Z,11Z,14Z)); Prostaglandin A2; Prostaglandin B2; Prostaglandin D2; Prostaglandin E2; Prostaglandin F2a; Prostaglandin G2; Prostaglandin H2; Prostaglandin I2; Prostaglandin J2; Prostaglandin-c2; Thromboxane A2; Thromboxane B2; Water; δ-12-Prostaglandin J2

## References
PMID 4858805, PMID 8181472, PMID 8473346, PMID 1380156, PMID 2512924, PMID 1907252, PMID 1734857, PMID 10492403, PMID 10860554, PMID 10833273, PMID 3654641, PMID 2821541, PMID 7628486, PMID 8052639, PMID 7937884, PMID 8626689, PMID 2904146, PMID 2907498, PMID 2563599, PMID 10220143, PMID 12496980, PMID 3658677, PMID 8185632, PMID 11281454

Pathway: Fenoprofen Action Pathway (SMP0000696, PW000673)